# solute carrier family 24 (sodium/potassium/calcium exchanger), member 3
KEGG ortholog K13751
Symbol: SLC24A3, NCKX3

Functional classification:
KEGG Orthology (KO) > Brite Hierarchies > Protein families: signaling and cellular processes > Transporters
Transporters > Solute carrier family (SLC) > SLC24: Na+/(Ca2+-K+) exchanger

Genes in model organisms:
Homo sapiens (human): SLC24A3
Mus musculus (house mouse): Slc24a3
Rattus norvegicus (rat): Slc24a3
Danio rerio (zebrafish): 101886560, slc24a3, slc24a6a

Cross-references:
GO: 0008273
TC: 2.A.19.4

References:
Lytton J. Na+/Ca2+ exchangers: three mammalian gene families control Ca2+ transport. Biochem J 406:365-82 (2007) PMID:17716241
